EC 1.21.99.1: beta-cyclopiazonate dehydrogenase (BRENDA)
Reaction: beta-Cyclopiazonate + acceptor = alpha-cyclopiazonate + reduced acceptor
Class: Oxidoreductases > Catalysing the reaction X-H + Y-H = X-Y > With unknown physiological acceptors
Synonyms: beta-cyclopiazonate oxidocyclase, beta-cyclopiazonic oxidocyclase, EC 1.3.99.9
MetaCyc pathways: alpha-cyclopiazonate biosynthesis

Kenney, W.C.; Edmondson, D.E.; Singer, T.P.; Steenkamp, D.J.; Schabort, J.C. Identification and properties of the covalently bound flavin of beta-cyclopiazonate oxidocyclase (1976), Biochemistry, 15, 4931-4935.
Organisms: Penicillium cyclopium
Natural substrates and products: beta-cyclopiazonate + acceptor => alpha-cyclopiazonate + reduced acceptor
Substrates and products: beta-cyclopiazonate + acceptor => alpha-cyclopiazonate + reduced acceptor; beta-cyclopiazonate + acceptor acceptors: 2,6-dichlorophenolindophenol, cytochrome c, phenazine methosulfate, oxygen, cyclopiazonate is a microbial toxin; products: alpha-cyclopiazonate + reduced acceptor
Cofactors: FAD

Edmondson, D.E.; Kenney, W.C.; Singer, T.P. Structural elucidation and properties of 8alpha-(N1-histidyl)riboflavin: the flavin component of thiamine dehydrogenase and beta-cyclopiazonate oxidocyclase (1976), Biochemistry, 15, 2937-2945.
Organisms: Penicillium cyclopium
Natural substrates and products: beta-cyclopiazonate + acceptor => alpha-cyclopiazonate + reduced acceptor
Substrates and products: beta-cyclopiazonate + acceptor => alpha-cyclopiazonate + reduced acceptor; beta-cyclopiazonate + acceptor acceptors: 2,6-dichlorophenolindophenol, cytochrome c, phenazine methosulfate, oxygen, cyclopiazonate is a microbial toxin; products: alpha-cyclopiazonate + reduced acceptor
Cofactors: FAD

Edmondson, D.E.; Kenney, W.C. Identification and properties of 8alpha-(N(1)-histidyl)-riboflavin: the flavin component of thiamine dehydrogenase and beta-cyclopiazonate oxidocyclase (1976), Biochem. Biophys. Res. Commun., 68, 242-248.
Organisms: Penicillium cyclopium
Natural substrates and products: beta-cyclopiazonate + acceptor => alpha-cyclopiazonate + reduced acceptor
Substrates and products: beta-cyclopiazonate + acceptor => alpha-cyclopiazonate + reduced acceptor; beta-cyclopiazonate + acceptor acceptors: 2,6-dichlorophenolindophenol, cytochrome c, phenazine methosulfate, oxygen, cyclopiazonate is a microbial toxin; products: alpha-cyclopiazonate + reduced acceptor
Cofactors: FAD

Steenkamp, D.J.; Schabort, J.C.; Holzapfel, C.W.; Ferreira, N.P. The role of essential histidines in the mechanism of catalysis of the flavoenzyme, beta-cyclopiazonate oxidocyclase (1974), Biochim. Biophys. Acta, 358, 126-143.
Organisms: Penicillium cyclopium
Natural substrates and products: beta-cyclopiazonate + acceptor => alpha-cyclopiazonate + reduced acceptor
Substrates and products: beta-cyclopiazonate + acceptor => alpha-cyclopiazonate + reduced acceptor (acceptors: 2,6-dichlorophenolindophenol, cytochrome c, phenazine methosulfate, oxygen, cyclopiazonate is a microbial toxin)
Inhibitors (-): diethyldicarbonate

Steenkamp, D.J.; Schabort, J.C. The covalently bound flavin prosthetic group of beta-cyclopiazonate oxidocyclase (1974), FEBS Lett., 41, 111-114.
Organisms: Penicillium cyclopium
Natural substrates and products: beta-cyclopiazonate + acceptor => alpha-cyclopiazonate + reduced acceptor
Substrates and products: beta-cyclopiazonate + acceptor => alpha-cyclopiazonate + reduced acceptor; beta-cyclopiazonate + acceptor acceptors: 2,6-dichlorophenolindophenol, cytochrome c, phenazine methosulfate, oxygen, cyclopiazonate is a microbial toxin; products: alpha-cyclopiazonate + reduced acceptor
Cofactors: FAD

Steenkamp, D.J.; Schabort, J.C. The binding of indole derivatives by borohydride-reduced beta-cyclopiazonate oxidocyclase (1973), Eur. J. Biochem., 40, 163-170.
Organisms: Penicillium cyclopium
Natural substrates and products: beta-cyclopiazonate + acceptor => alpha-cyclopiazonate + reduced acceptor
Substrates and products: beta-cyclopiazonate + acceptor => alpha-cyclopiazonate + reduced acceptor (acceptors: 2,6-dichlorophenolindophenol, cytochrome c, phenazine methosulfate, oxygen, cyclopiazonate is a microbial toxin)
Inhibitors (-): Tryptophan tetramate

Steenkamp, D.J.; Schabort, J.; Ferreira, N.P. beta-Cyclopiazonate oxidocyclase from Penicillium cyclopium. 3. Preliminary studies on the mechanism of action (1973), Biochim. Biophys. Acta, 309, 440-456.
Organisms: Penicillium cyclopium
Natural substrates and products: beta-cyclopiazonate + acceptor => alpha-cyclopiazonate + reduced acceptor
Substrates and products: beta-cyclopiazonate + acceptor => alpha-cyclopiazonate + reduced acceptor (acceptors: 2,6-dichlorophenolindophenol, cytochrome c, phenazine methosulfate, oxygen, cyclopiazonate is a microbial toxin)
Inhibitors (-): alpha-cyclopiazonate; Dihydro-beta-cyclopiazonate; L-tryptophan; Tryptophan tetramate
KM: 0.0021-0.014 mM for beta-Cyclopiazonate
Localisation: extracellular

Schabort, J.C.; Potgieter, D.J.J. beta-Cyclopiazonate oxidocyclase from Penicillium cyclopium. II. Studies on electron acceptors, inhibitors, enzyme kinetics, amino acid composition, flavin prosthetic group and other properties (1971), Biochim. Biophys. Acta, 250, 329-345.
Organisms: Penicillium cyclopium
Natural substrates and products: beta-cyclopiazonate + acceptor => alpha-cyclopiazonate + reduced acceptor (acceptors: 2,6-dichlorophenolindophenol, cytochrome c, phenazine methosulfate, oxygen, cyclopiazonate is a microbial toxin)
Substrates and products: beta-cyclopiazonate + 2,6-dichlorophenolindophenol <=> alpha-cyclopiazonate + reduced 2,6-dichlorophenolindophenol
Cofactors: FAD
Inhibitors (-): Co2+; Cu2+; Hg2+; Mn2+; Zn2+
KM: 0.00016 mM for 2,6-dichlorophenolindophenol; 0.0021-0.014 mM for beta-Cyclopiazonate
pH optimum: 6.8 (beta-cyclopiazonate + 2,6-dichlorophenolindophenol)

Schabort, J.C.; Wilkens, D.C.; Holzapfel, C.W.; Potgieter, D.J.J.; Neitz, A.W. beta-Cyclopiazonate oxidocyclase from Penicillium cyclopium. I. Assay methods, isolation and purification (1971), Biochim. Biophys. Acta, 250, 311-328.
Organisms: Penicillium cyclopium
Natural substrates and products: beta-cyclopiazonate + acceptor => alpha-cyclopiazonate + reduced acceptor
Substrates and products: beta-cyclopiazonate + acceptor => alpha-cyclopiazonate + reduced acceptor (acceptors: 2,6-dichlorophenolindophenol, cytochrome c, phenazine methosulfate, oxygen, cyclopiazonate is a microbial toxin)
Specific activity: 0.058 µmol/min/mg
Localisation: intracellular
Molecular weight: 50000 Da (gel filtration, sedimentation velocity)
pH optimum: 6.8 (beta-cyclopiazonate + 2,6-dichlorophenolindophenol)
Thermal stability: 55 °C (unstable above)
Storage: several months, 0-4°C, pH 6.6

Schabort, J.C.; Marx, M. The excreted beta-cyclopiazonate oxidocyclase isoenzymes from Penicillium clyclopium. II. Evidence for an ping-pong bi-bi mechanism from substrate inhibition studies (1979), Int. J. Biochem., 10, 61-65.
Organisms: Penicillium cyclopium
Reaction and mechanism: beta-cyclopiazonate + acceptor = alpha-cyclopiazonate + reduced acceptor (ping-pong bi-bi mechanism)
Natural substrates and products: beta-cyclopiazonate + acceptor -> alpha-cyclopiazonate + reduced acceptor
Substrates and products: beta-cyclopiazonate + acceptor -> alpha-cyclopiazonate + reduced acceptor (acceptors: 2,6-dichlorophenolindophenol, cytochrome c, phenazine methosulfate, oxygen, cyclopiazonate is a microbial toxin)
Inhibitors (-): 2,6-dichlorophenolindophenol (competitive inhibition); beta-Cyclopiazonate

Dirr, H.W.; Erasmus, G.L.; Schabort, J.C. Accessibility of the tryptophan residues and flavin prosthetic group of beta-cyclopiazonate oxidocyclase to solvent studied by fluorescence quenching (1988), Int. J. Biochem., 20, 109-111.
Organisms: Penicillium cyclopium
Natural substrates and products: beta-cyclopiazonate + acceptor -> alpha-cyclopiazonate + reduced acceptor
Substrates and products: beta-cyclopiazonate + acceptor -> alpha-cyclopiazonate + reduced acceptor (acceptors: 2,6-dichlorophenolindophenol, cytochrome c, phenazine methosulfate, oxygen, cyclopiazonate is a microbial toxin)